# Rho GTPase-activating protein 21/23
KEGG ortholog K20315
Symbol: ARHGAP21_23

Functional classification:
  KEGG Orthology (KO) > Brite Hierarchies > Protein families: genetic information processing > Membrane trafficking
  Membrane trafficking > Endosome - Golgi transport > Others > Others
  Membrane trafficking > Others > Rho GTPase associated proteins > Rho GTPase-activating proteins

Genes in model organisms:
  Homo sapiens (human): ARHGAP21, ARHGAP23
  Mus musculus (house mouse): Arhgap23, Arhgap21
  Drosophila melanogaster (fruit fly): RhoGAP19D
  Caenorhabditis elegans (nematode): pac-1
  Rattus norvegicus (rat): Arhgap23, Arhgap21
  Danio rerio (zebrafish): arhgap23a, arhgap21a, arhgap21b, arhgap23b

Cross-references:
  GO: 0005096

References:
  Dubois T et al. Golgi-localized GAP for Cdc42 functions downstream of ARF1 to control Arp2/3 complex and F-actin dynamics. Nat Cell Biol 7:353-64 (2005) doi:10.1038/ncb1244
